Arsg, arylsulfatase G (Rattus norvegicus)
=========================================

Lipid-related gene in the LIPID MAPS Proteome Database (LMP013229). Gene ID 303631. UniProt Q32KJ9.

Synonyms: RGD1306571;
Alternate names: arylsulfatase G; ASG;
Map Location: 10q32.1
EC Number: 3.1.6.-
Cofactor: Name=Ca(2+); Xref=ChEBI:CHEBI:29108; Evidence= ; Note=Binds 1 Ca(2+) ion per subunit. ;
Function: Displays arylsulfatase activity with pseudosubstrates at acidic pH, such as p-nitrocatechol sulfate
Ptm: Glycosylated
Ptm: N-glycosylated
Ptm: The conversion to 3-oxoalanine (also known as C- formylglycine, FGly), of a serine or cysteine residue in prokaryotes and of a cysteine residue in eukaryotes, is critical for catalytic activity
Similarity: Belongs to the sulfatase family
Subcellular Location: Lysosome. Note=Previously observed endoplasmic reticulum localization is most likely due to folding/maturation problems for overexpressed proteins
KEGG pathways: Lysosome
Reactome pathways: Glycosphingolipid metabolism; Metabolism; Metabolism of lipids and lipoproteins; Metabolism of proteins; Post-translational protein modification; PTM: gamma carboxylation, hypusine formation and arylsulfatase activation; Sphingolipid metabolism; The activation of arylsulfatases
GO function: arylsulfatase activity (ISS); metal ion binding (IEA)
GO process: sulfur compound metabolic process (IEA)
GO component: endoplasmic reticulum (IEA); extracellular space (IEA); lysosome (ISS)
Domains: Alkaline phosphatase-like, alpha/beta/alpha; Alkaline-phosphatase-like, core domain; Sulfatase; Sulfatase, conserved site